Pathway: L-isoleucine biosynthesis
Organism: Rhodococcus erythropolis (strain PR4 / NBRC 100887)

Class: Amino-acid biosynthesis

Sub-pathway: L-isoleucine from 2-oxobutanoate
Step 2 of 4: Ketol-acid reductoisomerase (NADP(+)), gene ilvC (RER_23990), UniProt C0ZXM2, EC 1.1.1.86
  (2R)-2,3-dihydroxy-3-methylbutanoate + NADP(+) = (2S)-2-acetolactate + NADPH + H(+) [RHEA:22068]
  (2R,3R)-2,3-dihydroxy-3-methylpentanoate + NADP(+) = (S)-2-ethyl-2-hydroxy-3-oxobutanoate + NADPH + H(+) [RHEA:13493]
  Cofactors: Mg(2+)
  Function: Involved in the biosynthesis of branched-chain amino acids (BCAA). Catalyzes an alkyl-migration followed by a ketol-acid reduction of (S)-2-acetolactate (S2AL) to yield (R)-2,3-dihydroxy-isovalerate. In the isomerase reaction, S2AL is rearranged via a Mg-dependent methyl migration to produce 3-hydroxy-3-methyl-2-ketobutyrate (HMKB). In the reductase reaction, this 2-ketoacid undergoes a metal-dependent reduction by NADPH to yield (R)-2,3-dihydroxy-isovalerate.
  Evidence for the pathway: by sequence model
